a polyvinyl alcohol (cpd43380) in ModelSEED biochemistry

Consumed in:
- 2 Fe(III)-[cytochrome c] + a polyvinyl alcohol <=> 2 H+ + 2 Fe(II)-[cytochrome c] + an oxidized polyvinyl alcohol (rxn49331)
- O2 + a polyvinyl alcohol <=> H2O2 + an oxidized polyvinyl alcohol (rxn49424)